Diet-dependent trimethylamine/trimethylamine N-oxide metabolism
Organism: Homo sapiens. WikiPathways WP5219.
Classified as: classic metabolic pathway

The host-microbiome pathway trimethylamine/trimethylamine N-oxide (TMA/TMAO) pathway which exists along the gut-heart axis. The precursors choline, l-carnitine and betaine are first microbially transformed to TMA. This metabolite is subsequently converted to TMAO by the flavin-containing monooxygenase 3.

Interactions:
- Choline => Choline (catalysed by SLC44A1; PMID 29881379)
- Choline -> TMA [lumen/gi tract] (catalysed by CutC (and CutD) [lumen/gi tract]; PMID 23151509, 30097105)
- Choline + FAD => BETALD + FADH2 (catalysed by CHDH; PMID 32951822)
- BETALD + FAD + H20 => BET + NADH (catalysed by ALDH7A1; PMID 32951822)
- BET => BET [lumen/gi tract] (catalysed by Betaine exporter [lumen/gi tract])
- BET [lumen/gi tract] => [R07228] [lumen/gi tract] (PMID 16346196, 27190056)
- BET [lumen/gi tract] => Dimethylglycine [lumen/gi tract] (catalysed by Transmethylase [lumen/gi tract])
- [R07228] [lumen/gi tract] => Acetate [lumen/gi tract]
- [R07228] [lumen/gi tract] => TMA [lumen/gi tract]
- Dimethylglycine [lumen/gi tract] => TMA [lumen/gi tract] (this step -> [Decarboxylation] [lumen/gi tract])
- Carnitine -> γBB [lumen/gi tract] (PMID 34362844)
- Carnitine -> TMA [lumen/gi tract] + [Malic Semialdehyde] [lumen/gi tract] (catalysed by CntA/B [lumen/gi tract], CaIT [lumen/gi tract]; PMID 33158989)
- γBB [lumen/gi tract] => TMA [lumen/gi tract] (catalysed by BBU [lumen/gi tract])
- Lumen/GI Tract => Liver
- Liver -> TMAO [liver] (catalysed by Tmm [liver], TMAO aldolase [liver])
- Liver => TMAO [liver] (catalysed by FMO3 [liver]; PMID 27190056)

Genes and proteins (8): FMO3, ALDH7A1, TMAO aldolase, Tmm, Transmethylase, SLC44A1, CHDH, cntA

Metabolites: γBB, Dimethylglycine, Choline, BETALD, BET, FAD, FADH2, NADH, H20, Carnitine, TMA, Acetate, TMAO

Linked pathways: R07228; Process Mediated by Bacterial Metabolism; Decarboxylation; Malic Semialdehyde
Literature for components:
- BBU: PMID 34362844, 34949826
References:
- Wood AP et al. (2010) Methylotrophic Bacteria in Trimethylaminuria and Bacterial Vaginosis Springer Berlin Heidelberg. DOI 10.1007/978-3-540-77587-4_245
- Naumann E et al. (1983) Betaine: New Oxidant in the Stickland Reaction and Methanogenesis from Betaine and l-Alanine by a Clostridium sporogenes-Methanosarcina barkeri Coculture. Appl Environ Microbiol. PMID 16346196
- Quareshy M et al. (2021) Structural basis of carnitine monooxygenase CntA substrate specificity, inhibition, and intersubunit electron transfer. J Biol Chem. PMID 33158989
- Gadda G (2020) Choline oxidases. Enzymes. PMID 32951822
- Zhao G et al. (2018) Betaine in Inflammation: Mechanistic Aspects and Applications. Front Immunol. PMID 29881379
- Bodea S et al. (2018) Purification and Characterization of the Choline Trimethylamine-Lyase (CutC)-Activating Protein CutD. Methods Enzymol. PMID 30097105
- Fennema D et al. (2016) Trimethylamine and Trimethylamine N-Oxide, a Flavin-Containing Monooxygenase 3 (FMO3)-Mediated Host-Microbiome Metabolic Axis Implicated in Health and Disease. Drug Metab Dispos. PMID 27190056
- Rajakovich LJ et al. (2021) Elucidation of an anaerobic pathway for metabolism of l-carnitine-derived γ-butyrobetaine to trimethylamine in human gut bacteria. Proc Natl Acad Sci U S A. PMID 34362844
- Craciun S et al. (2012) Microbial conversion of choline to trimethylamine requires a glycyl radical enzyme. Proc Natl Acad Sci U S A. PMID 23151509
- Buffa JA et al. (2022) The microbial gbu gene cluster links cardiovascular disease risk associated with red meat consumption to microbiota L-carnitine catabolism. Nat Microbiol. PMID 34949826